Essential, Non-mutable genes (part 2 of 2)

Organism: Plasmodium falciparum 3D7
Source: Malaria Parasite Metabolic Pathways (MPMP)

Proteins in the map (part 2 of 2):
- PF3D7_1107500: prefoldin, putative
- PF3D7_1107700: pescadillo homolog
- PF3D7_1108200: D-tyrosyl-tRNA(Tyr) deacylase
- PF3D7_1108600: endoplasmic reticulum-resident calcium binding protein
- PF3D7_1108700: heat shock protein 40, type ii
- PF3D7_1109900: 60S ribosomal protein L36
- PF3D7_1110500: vacuolar protein sorting-associated protein 35, putative
- PF3D7_1110600: ribosomal protein L11, mitochondrial, putative
- PF3D7_1111000: RNA cytosine c(5)-methyltransferase nsun2
- PF3D7_1111600: endonuclease/exonuclease/phosphatase family protein, putative
- PF3D7_1113100: protein tyrosine phosphatase
- PF3D7_1113300: UDP-galactose transporter, putative, UGT
- PF3D7_1115700: cysteine proteinase falcipain 2a falcipain 2
- PF3D7_1117100: ubiquitin carboxyl-terminal hydrolase uch54
- PF3D7_1117500: tyrosine--tRNA ligase
- PF3D7_1118500: nucleolar protein 56, putative
- PF3D7_1119800: alternative splicing factor ASF-1, putative
- PF3D7_1120100: phosphoglycerate mutase, putative
- PF3D7_1120400: alpha/beta hydrolase fold domain containing protein, putative
- PF3D7_1122100: GPI transamidase component GPI16, putative
- PF3D7_1123700: ribosomal protein l37, mitochondrial, putative
- PF3D7_1123900: 13 kda ribonucleoprotein-associated protein, putative
- PF3D7_1124000: endoplasmic reticulum oxidoreductin, putative
- PF3D7_1124400: U6 snRNA-associated Sm-like protein LSm1, putative
- PF3D7_1124600: ethanolamine kinase
- PF3D7_1124700: GrpE protein homolog, mitochondrial, putative
- PF3D7_1124900: 60S ribosomal protein L35, putative
- PF3D7_1125400: mitochondrial import inner membrane translocase subunit TIM44, putative
- PF3D7_1126000: threonine--tRNA ligase
- PF3D7_1126100: autophagy-related protein 7, putative
- PF3D7_1126200: 40S ribosomal protein S18, putative
- PF3D7_1126300: DnaJ protein, putative
- PF3D7_1126400: mediator of RNA polymerase II transcription subunit 21
- PF3D7_1126900: small nuclear ribonucleoprotein F, putative
- PF3D7_1128400: geranylgeranyl pyrophosphate synthase, putative
- PF3D7_1129400: RNA (cytosine-C(5))-methyltransferase, putative
- PF3D7_1130100: 60S ribosomal protein L38
- PF3D7_1130400: 26S protease regulatory subunit 6A, putative
- PF3D7_1130700: structural maintenance of chromosomes protein 1, putative
- PF3D7_1132300: nucleic acid binding protein, putative
- PF3D7_1133300: LEM3/CDC50 family protein, putative
- PF3D7_1133800: RNA (uracil-5-)methyltransferase, putative
- PF3D7_1134700: DNA-directed RNA polymerase I subunit RPA2, putative
- PF3D7_1134800: coatomer subunit delta
- PF3D7_1135100: protein phosphatase PPM8, putative
- PF3D7_1135900: 3-oxo-5-alpha-steroid 4-dehydrogenase, putative
- PF3D7_1136400: signal recognition particle subunit SRP72, putative
- PF3D7_1136800: DnaJ protein, putative
- PF3D7_1136900: subtilisin-like protease 2
- PF3D7_1139700: adrenodoxin reductase, putative
- PF3D7_1141600: dolichol-phosphate mannosyltransferase
- PF3D7_1141700: OTU domain-containing protein, putative
- PF3D7_1142400: coproporphyrinogen-III oxidase HemF
- PF3D7_1142600: 60S ribosomal protein L35ae, putative
- PF3D7_1142700: methyltransferase, putative
- PF3D7_1143000: alpha/beta hydrolase, putative
- PF3D7_1143300: DNA-directed RNA polymerases I and III subunit RPAC1, putative
- PF3D7_1144700: apicoplast import protein Tic20, putative
- PF3D7_1145100: coatomer subunit gamma, putative
- PF3D7_1145400: dynamin-like protein
- PF3D7_1145700: bicoid-interacting protein BIN3, putative
- PF3D7_1146000: ribosome assembly protein 4, putative
- PF3D7_1147500: protein farnesyltransferase subunit beta
- PF3D7_1148000: serine/threonine protein kinase, putative
- PF3D7_1201500: XPA binding protein 1, putative
- PF3D7_1201800: COX19 cytochrome c oxidase assembly protein, putative
- PF3D7_1202000: ATP-dependent DNA/RNA helicase PSH2
- PF3D7_1203600: cytochrome c1 heme lyase, putative
- PF3D7_1203700: nucleosome assembly protein
- PF3D7_1204600: cytidine deaminase, putative
- PF3D7_1205200: morn1-associated had phosphatase, putative
- PF3D7_1206200: eukaryotic translation initiation factor 3 subunit C, putative
- PF3D7_1208000: ribosomal protein L29, apicoplast, putative
- PF3D7_1208300: acyl carrier protein, mitochondrial
- PF3D7_1209600: porphobilinogen deaminase
- PF3D7_1210100: syntaxin, Qa-SNARE family
- PF3D7_1211900: non-SERCA-type Ca2+ -transporting P-ATPase, ATP4
- PF3D7_1212000: glutathione peroxidase-like thioredoxin peroxidase
- PF3D7_1212400: tetratricopeptide repeat protein
- PF3D7_1213700: DNA-directed RNA polymerases I, II, and III subunit RPABC3, putative
- PF3D7_1213800: prolyl-tRNA synthetase proline--tRNA ligase
- PF3D7_1214100: GPI ethanolamine phosphate transferase 3, putative
- PF3D7_1214300: geranylgeranyl transferase type-2 subunit beta, putative
- PF3D7_1216200: glycerol-3-phosphate dehydrogenase [NAD+], putative
- PF3D7_1216600: cell traversal protein for ookinetes and sporozoites
- PF3D7_1216900: DNA-binding chaperone, putative
- PF3D7_1217200: multiple rna-binding domain-containing protein 1
- PF3D7_1218600: arginine-tRNA ligase; arginyl-tRNA synthetase
- PF3D7_1219100: clathrin heavy chain, putative
- PF3D7_1219600: phospholipid-transporting ATPase 2
- PF3D7_1219900: ribulose-phosphate 3-epimerase, putative
- PF3D7_1220300: cell cycle associated protein, putative
- PF3D7_1223200: nucleus export protein BRR6, putative
- PF3D7_1223300: DNA gyrase subunit A
- PF3D7_1223400: phospholipid-transporting ATPase, putative
- PF3D7_1225500: small subunit rRNA processing factor, putative
- PF3D7_1225700: vac14 domain-containing protein, putative
- PF3D7_1225800: ubiquitin-activating enzyme E1
- PF3D7_1226100: haloacid dehalogenase-like hydrolase, putative
- PF3D7_1226600: proliferating cell nuclear antigen 2
- PF3D7_1226800: ataxin-3, putative
- PF3D7_1227200: potassium channel K1
- PF3D7_1227900: RNA pseudouridylate synthase, putative
- PF3D7_1230600: RNA cytosine C(5)-methyltransferase, putative
- PF3D7_1233000: elongation factor G
- PF3D7_1233300: pentatricopeptide repeat domain-containing protein, putative
- PF3D7_1233900: sentrin-specific protease 1
- PF3D7_1234600: protein TOC75, putative
- PF3D7_1235600: serine hydroxymethyltransferase
- PF3D7_1236600: p25-alpha family protein, putative
- PF3D7_1237800: ubiquitin-like modifier HUB1, putative
- PF3D7_1238000: COPI associated protein, putative
- PF3D7_1238300: pre-mRNA-splicing factor CWC22, putative
- PF3D7_1238800: acyl-CoA synthetase
- PF3D7_1238900: protein kinase 2
- PF3D7_1239100: ribosomal protein L23, mitochondrial, putative
- PF3D7_1239200: transcription factor with AP2 domain(s)
- PF3D7_1239900: vacuolar protein sorting-associated protein 16, putative
- PF3D7_1240000: 3-hydroxyisobutyryl-CoA hydrolase, putative
- PF3D7_1241600: S-adenosylmethionine mitochondrial carrier protein, SAMC
- PF3D7_1241700: replication factor C subunit 4, putative
- PF3D7_1242600: protein farnesyltransferase subunit alpha
- PF3D7_1242800: rab specific GDP dissociation inhibitor
- PF3D7_1242900: mitochondrial import inner membrane translocase subunit TIM13, putative
- PF3D7_1243000: syntaxin-16, putative
- PF3D7_1243500: vacuolar protein-sorting-associated protein 32, putative
- PF3D7_1243800: WD repeat-containing protein 82, putative
- PF3D7_1244600: ADP-ribosylation factor GTPase-activating protein 1, arfgap1
- PF3D7_1245300: NEDD8-conjugating enzyme UBC12, putative
- PF3D7_1247300: GPI mannosyltransferase 2, putative
- PF3D7_1247900: U3 small nucleolar RNA-associated protein 11, putative
- PF3D7_1250300: vacuolar protein sorting-associated protein 26, putative
- PF3D7_1252200: chitinase
- PF3D7_1252800
- PF3D7_1253800: Plasmodium exported protein (PHISTa), unknown function
- PF3D7_1254900: Plasmodium exported protein, unknown function, fragment
- PF3D7_1301900: Plasmodium exported protein, unknown function
- PF3D7_1302000: EMP1-trafficking protein
- PF3D7_1302300: Plasmodium exported protein, unknown function
- PF3D7_1302600: deoxyhypusine hydroxylase
- PF3D7_1302800: 40S ribosomal protein S7, putative
- PF3D7_1303100: methyltransferase, putative
- PF3D7_1304000: condensin complex subunit 2, putative, caph
- PF3D7_1304700: cyclin
- PF3D7_1306400: 26S protease regulatory subunit 10B, putative; 26S proteasome AAA-ATPase subunit RPT4, putative
- PF3D7_1307100: U3 small nucleolar RNA-associated protein 6, putative
- PF3D7_1307200: DnaJ protein, putative
- PF3D7_1307900: tripartite motif protein, putative
- PF3D7_1308200: carbamoyl phosphate synthetase
- PF3D7_1308300: 40S ribosomal protein S27
- PF3D7_1309300: U4/U6 small nuclear ribonucleoprotein PRP3, putative
- PF3D7_1309500: H/ACA ribonucleoprotein complex subunit 1, putative
- PF3D7_1309700: vacuolar protein sorting-associated protein 18, putative
- PF3D7_1310000: ATP synthase subunit o, mitochondrial, putative
- PF3D7_1310900: ribosomal protein S15, mitochondrial, putativee
- PF3D7_1311000: protein ISD11, putative
- PF3D7_1311200: transducin beta-like protein tbl1, putative
- PF3D7_1311300: ATP synthase subunit gamma, mitochondrial
- PF3D7_1311800: M1-family alanyl aminopeptidase
- PF3D7_1312000: malonyl CoA-acyl carrier protein transacylase precursor
- PF3D7_1314500: transmembrane emp24 domain-containing protein, putative
- PF3D7_1314800: ubiquitin-like protein, putative
- PF3D7_1314900: general transcription factor IIH subunit 2
- PF3D7_1315100: serine/threonine protein kinase PK9
- PF3D7_1315600: CDP-diacylglycerol--inositol 3-phosphatidyltransferase phosphatidylinositol synthase
- PF3D7_1315700: tRNA (adenine(58)-N(1))-methyltransferase catalytic subunit TRM61, putative
- PF3D7_1316200: ADP-ribosylation factor, putative
- PF3D7_1316800: protein transport protein SEC20, putative
- PF3D7_1317000: U4/U6.U5 tri-snRNP-associated protein 2, putative
- PF3D7_1317800: 40S ribosomal protein S19
- PF3D7_1317900: nucleolar complex protein 4, putative
- PF3D7_1319300: tRNA (guanine(26)-n(2))-dimethyltransferase, putative
- PF3D7_1319800: conserved plasmodium protein, unknown function
- PF3D7_1320100: ATP-dependent Clp protease adaptor protein ClpS, putative
- PF3D7_1320500: SNARE protein, putative
- PF3D7_1320600: ras-related protein Rab-11A
- PF3D7_1322000: nucleoside-diphosphatase, putative
- PF3D7_1323100: 60S ribosomal protein L6, putative
- PF3D7_1323900: protein BCP1, putative
- PF3D7_1324400: PRELI domain-containing protein, putative
- PF3D7_1324500: DEAD box helicase, putative
- PF3D7_1324700: SNARE protein, putative
- PF3D7_1324800: dihydrofolate synthase/folylpolyglutamate synthase
- PF3D7_1329000: DNA-directed RNA polymerase III subunit RPC1, putative
- PF3D7_1330400: ER lumen protein retaining receptor 1, putative
- PF3D7_1331800: 60S ribosomal protein L23, putative
- PF3D7_1332000: syntaxin, Qa-SNARE family
- PF3D7_1332900: isoleucine--tRNA ligase, putative
- PF3D7_1333200: ubiquitin-activating enzyme
- PF3D7_1334400: MSP7-like protein
- PF3D7_1337100: protein kinase 6
- PF3D7_1337200: 1-deoxy-D-xylulose 5-phosphate synthase
- PF3D7_1337300: exoribonuclease, putative
- PF3D7_1337800: calcium-dependent protein kinase 5, CDPK5
- PF3D7_1339000: conserved plasmodium protein, unknown function
- PF3D7_1341200: 60S ribosomal protein L18, putative
- PF3D7_1341900: V-type proton ATPase subunit D, putative
- PF3D7_1342000: 40S ribosomal protein S6
- PF3D7_1342300: tetratricopeptide repeat protein, putative
- PF3D7_1342600: myosin A
- PF3D7_1343000: phosphoethanolamine N-methyltransferase
- PF3D7_1343600: UDP-N-acetylglucosamine pyrophosphorylase, putative
- PF3D7_1343700: kelch protein K13
- PF3D7_1343900: U4/U6 small nuclear ribonucleoprotein PRP4, putative
- PF3D7_1344200: PfHsp70-y
- PF3D7_1344600: lipoyl synthase
- PF3D7_1345100: thioredoxin 2
- PF3D7_1345200: rhomboid protease ROM6, putative
- PF3D7_1345700: isocitrate dehydrogenase [NADP], mitochondrial
- PF3D7_1346200: nuclear import protein MOG1, putative
- PF3D7_1347200: nucleoside transporter 1, NT1
- PF3D7_1347500: DNA/RNA-binding protein Alba 4
- PF3D7_1348300: elongation factor Tu, putative
- PF3D7_1349200: glutamate--tRNA ligase, putative
- PF3D7_1349800: GPN-loop GTPase, putative
- PF3D7_1350700: N6-adenine-specific methylase, putative
- PF3D7_1352100: ABC transporter B family member 6, putative, ABCB6
- PF3D7_1352700: intron-binding protein aquarius, putative
- PF3D7_1352800: vacuolar fusion protein MON1, putative
- PF3D7_1353600: ER lumen protein retaining receptor
- PF3D7_1353700: reactive oxygen species modulator 1, putative
- PF3D7_1353800: proteasome subunit alpha type-4, putative
- PF3D7_1354300: large subunit rRNA methyltransferase, putative
- PF3D7_1354500: adenylosuccinate synthetase
- PF3D7_1354600: 60S ribosomal protein L7-2, putative
- PF3D7_1355100: DNA replication licensing factor MCM6
- PF3D7_1355300: histone-lysine N-methyltransferase, putative
- PF3D7_1356200: mitochondrial import inner membrane translocase subunit TIM23, putative
- PF3D7_1356300: ubiquitin-conjugating enzyme E2, putative
- PF3D7_1356700: DnaJ protein, putative
- PF3D7_1357300: dynein light chain, putative
- PF3D7_1357800: T-complex protein 1 subunit delta, tcp-1-delta
- PF3D7_1360700: E3 SUMO-protein ligase PIAS, putative
- PF3D7_1361700: cytochrome c oxidase subunit 2a, putative
- PF3D7_1363300: 50S ribosomal protein L9, mitochondrial, putative
- PF3D7_1364300: pre-mRNA-splicing factor ATP-dependent RNA helicase PRP16
- PF3D7_1365400: adenylyltransferase and sulfurtransferase uba4, putative
- PF3D7_1365900: ubiquitin-60S ribosomal protein L40
- PF3D7_1366400: rhoptry protein RHOP148
- PF3D7_1366500: nucleoside diphosphate kinase
- PF3D7_1366600: signal recognition particle receptor alpha subunit
- PF3D7_1366800: phosphatidylserine synthase, putative
- PF3D7_1367700: alanine--tRNA ligase
- PF3D7_1368100: 26S proteasome regulatory subunit RPN11, putative
- PF3D7_1368200: ABC transporter E family member 1, putative
- PF3D7_1368800: DNA repair endonuclease XPF, putative
- PF3D7_1369000: glycosylphosphatidylinositol anchor attachment 1 protein, putative
- PF3D7_1371800: Plasmodium exported protein, unknown function
- PF3D7_1401100: DnaJ protein, putative
- PF3D7_1401500: esterase, putative
- PF3D7_1401800: choline kinase
- PF3D7_1402400: zinc finger protein, putative
- PF3D7_1402500: ribosomal protein s27a, putative
- PF3D7_1404100: cytochrome c, putative
- PF3D7_1404500: rRNA biogenesis protein RRP5, putative
- PF3D7_1405600: ribonucleoside-diphosphate reductase small chain, putative
- PF3D7_1406300: glycerophosphodiester phosphodiesterase
- PF3D7_1406900: radical SAM protein, putative
- PF3D7_1407500: multifunctional methyltransferase subunit TRM112, putative
- PF3D7_1408400: FANCJ-like helicase, putative
- PF3D7_1409300: DNA damage-inducible protein 1
- PF3D7_1410200: CTP synthase
- PF3D7_1410600: eukaryotic translation initiation factor 2 subunit gamma, putative
- PF3D7_1410800: ankyrin-repeat protein, putative
- PF3D7_1411200: rhomboid protease ROM8
- PF3D7_1411400: plastid replication-repair enzyme
- PF3D7_1412600: deoxyhypusine synthase
- PF3D7_1412700: AAA family ATPase, putative
- PF3D7_1412800: peptide N-myristoyltransferase glycylpeptide N-tetradecanoyltransferase
- PF3D7_1414800: small nuclear ribonucleoprotein-associated protein B, putative
- PF3D7_1414900: ATP-dependent protease, putative
- PF3D7_1415000: uracil-DNA glycosylase
- PF3D7_1415200: DNA-directed RNA polymerases I and III subunit RPAC2, putative
- PF3D7_1415700: serine palmitoyltransferase, putative
- PF3D7_1415900: zinc finger protein, putative
- PF3D7_1416200: metacaspase-3, putative
- PF3D7_1416800: lysine--tRNA ligase, putative
- PF3D7_1419300: glutathione S-transferase
- PF3D7_1419800: glutathione reductase
- PF3D7_1420200: myosin-specific chaperone unc, putative
- PF3D7_1420300: DNL-type zinc finger protein; hsp70-escort protein 1
- PF3D7_1420400: glycine--tRNA ligase
- PF3D7_1421900: copper transporter, putative, CTR2
- PF3D7_1422000: COX14 cytochrome c oxidase assembly protein cox14, putative
- PF3D7_1422500: ERAD-associated E3 ubiquitin-protein ligase HRD1
- PF3D7_1426400
- PF3D7_1427800: exosome complex exonuclease RRP41, putative
- PF3D7_1429000: protein archease, putative
- PF3D7_1429100: ribosomal protein l15, apicoplast, putative
- PF3D7_1429500: diphthamide biosynthesis protein 2, putative
- PF3D7_1429700: ribosomal protein L15, mitochondrial, putative
- PF3D7_1429800: coatamer beta subunit, putative
- PF3D7_1430700: NADP-specific glutamate dehydrogenase
- PF3D7_1432500: RNA methyltransferase, putative
- PF3D7_1434000: CCR4-associated factor 16, putative
- PF3D7_1434200: calmodulin
- PF3D7_1436500: GTP-binding protein, putative
- PF3D7_1437000: N-acetyltransferase, putative
- PF3D7_1437200: ribonucleoside-diphosphate reductase large subunit, putative
- PF3D7_1437800: 41-2 protein antigen precursor trafficking protein particle complex subunit 5, putative
- PF3D7_1438500: cleavage and polyadenylation specificity factor subunit 3, putative
- PF3D7_1438700: DNA primase small subunit
- PF3D7_1439000: copper transporter, CTR1
- PF3D7_1439700: leucine carboxyl methyltransferase, putative
- PF3D7_1439800: vesicle-associated membrane protein, putative
- PF3D7_1439900: triosephosphate isomerase
- PF3D7_1440200: stromal-processing peptidase, putative
- PF3D7_1440300: delta-aminolevulinic acid dehydratase porphobilinogen synthase, HemB
- PF3D7_1441400: FACT complex subunit SSRP1, putative
- PF3D7_1441900: RNA polymerase II transcription factor B subunit 5, putative
- PF3D7_1442000: ADP-ribosylation factor, putative
- PF3D7_1443300: U6 snRNA-associated Sm-like protein LSm5, putative
- PF3D7_1443500: poly(A)-specific ribonuclease PARN, putative
- PF3D7_1443800: pre-mrna-splicing factor cwc24
- PF3D7_1443900: heat shock protein 90, putative
- PF3D7_1445100: histidine--tRNA ligase, putative
- PF3D7_1445200: ATP-dependent RNA helicase MAK5, putative
- PF3D7_1445300: ribosomal protein S29, mitochondrial, putative
- PF3D7_1446200: M17 leucyl aminopeptidase
- PF3D7_1447900: multidrug resistance protein 2, MDR2
- PF3D7_1448000: U3 small nucleolar RNA-associated protein 12, putative
- PF3D7_1449400: crossover junction endonuclease MUS81, putative
- PF3D7_1450000: serine/threonine protein kinase, putative
- PF3D7_1450100: signal recognition particle subunit SRP54
- PF3D7_1452200: aminomethyltransferase, putative
- PF3D7_1452500: syntaxin-6, putative
- PF3D7_1453800: glucose-6-phosphate dehydrogenase-6-phosphogluconolactonase
- PF3D7_1454100: tRNA intron endonuclease, putative
- PF3D7_1454400: aminopeptidase P
- PF3D7_1454500: iron-sulfur cluster assembly protein ISCU
- PF3D7_1454700: 6-phosphogluconate dehydrogenase, decarboxylating, putative
- PF3D7_1455500: AP-1 complex subunit gamma, putative
- PF3D7_1455600: ferlin, putative
- PF3D7_1457500: vacuolar protein sorting-associated protein 4
- PF3D7_1457700: large ribosomal subunit nuclear export factor, putative
- PF3D7_1458000: cysteine proteinase falcipain 1
- PF3D7_1458800: DNA-directed RNA polymerase III subunit RPC5, putative
- PF3D7_1459000: ATP-dependent RNA helicase DBP5
- PF3D7_1459100: GTP-binding protein, putative
- PF3D7_1460100: FYVE and coiled-coil domain-containing protein
- PF3D7_1460700: 60S ribosomal protein L27
- PF3D7_1460800: snRNA-activating protein complex subunit 3, putative
- PF3D7_1461300: 40S ribosomal protein S28e, putative
- PF3D7_1461900: valine--tRNA ligase, putative
- PF3D7_1462800: glyceraldehyde-3-phosphate dehydrogenase
- PF3D7_1463300: DNA polymerase alpha subunit B, putative
- PF3D7_1463700: cyclin 1
- PF3D7_1464200: zinc finger ccch domain-containing protein, putative
- PF3D7_1464700: ATP synthase (C/AC39) subunit, putative
- PF3D7_1467400: 50S ribosomal protein L22, apicoplast, putative
- PF3D7_1468500: derlin-1
- PF3D7_1469300: pre-rRNA-processing protein pno1, putative
- PF3D7_1469700: mediator of RNA polymerase II transcription subunit 6, putative
- PF3D7_1470900: proteasome subunit beta type-2, putative
- PF3D7_1471000: RNA 3'-terminal phosphate cyclase-like protein, putative
- PF3D7_1471100: exported protein 2
- PF3D7_1471400: diacylglycerol kinase, putative
- PF3D7_1472000: pre-mRNA-splicing factor ISY1, putative
- PF3D7_1473100: GTPase-activating protein, putative
- PF3D7_1474500: splicing factor 3A subunit 1, putative
- PF3D7_1477400: Plasmodium exported protein (PHIST), unknown function
- PF3D7_1477700: Plasmodium exported protein (PHISTa), unknown function
- PF3D7_1478000: gametocyte exported protein 17 Plasmodium exported protein (PHISTa), unknown function
- PF3D7_1479000: acyl-CoA synthetase
- PF3D7_1479200: Plasmodium exported protein (PHISTa), unknown function
